Ncam1
Organism: Rattus norvegicus
Protein name: Neural cell adhesion molecule 1

Ligands in cell-cell communication lists:
- Agrn (Agrin): listed by ConnectomeDB2025; inferred from the human pair; PMID 8807193
- Artn (Artemin): listed by ConnectomeDB2025; inferred from the human pair; PMID 30853893
- Cntn1 (Contactin-1): listed by ConnectomeDB2025; inferred from the human pair; PMID 12139915
- Cntn2 (Contactin-2): listed by ConnectomeDB2025; inferred from the human pair; PMID 12139915
- Gdnf (Glial cell line-derived neurotrophic factor): listed by ConnectomeDB2025; PMID 12837245
- Ncam1 (Neural cell adhesion molecule 1): listed by ConnectomeDB2025; inferred from the human pair; PMID 15118102, 16510522
- Ncan (Neurocan core protein): listed by ConnectomeDB2025; inferred from the human pair; PMID 29670169, 7513709
- Prnp (Major prion protein): listed by ConnectomeDB2025; inferred from the human pair; PMID 11743735
- Robo3: listed by ConnectomeDB2025; inferred from the human pair; PMID 16226035